juniperonate biosynthesis (MetaCyc pathway; reactions matched in BKMS-react)

1. malonyl-CoA + alpha-linolenoyl-CoA + H+ = (11Z,14Z,17Z)-3-oxoicosatrienoyl-CoA + coenzyme A + CO2
   enzyme: very-long-chain 3-oxoacyl-CoA synthase (EC 2.3.1.199) [Homo sapiens ELOVL1, ELOVL2, ELOVL3, ELOVL4, ELOVL5, ELOVL6, ELOVL7; Mus musculus Elovl1, Elovl2, Elovl3, Elovl4, Elovl5, Elovl6, Elovl7; Saccharomyces cerevisiae S288C ELO1, ELO2, ELO3; Arabidopsis thaliana FDH, KCS11, KCS12, HIC, KCS14, KCS15, KCS16, KCS17, FAE1, KCS19, KCS1, KCS20]
   note: natural substrates
   ids: MetaCyc RXN-13441; SABIO-RK 15885
2. (11Z,14Z,17Z)-icosatrienoyl-CoA + dioxygen + ferrocytochrome b5 + H+ = juniperonoyl-CoA + H2O + ferricytochrome b5
   enzyme: acyl-CoA 5-desaturase (EC 1.14.19.37)
   note: natural substrates, protein
   ids: MetaCyc RXN-11678
3. (11Z,14Z,17Z)-icosatrienoyl-CoA + NAD+ = (2E,11Z,14Z,17Z)-icosatetraenoyl-CoA + NADH + H+
   enzyme: very-long-chain enoyl-CoA reductase (EC 1.3.1.93) [Homo sapiens TECR; Mus musculus Tecr; Saccharomyces cerevisiae S288C TSC13; Arabidopsis thaliana ECR]
   note: natural substrates
   ids: MetaCyc RXN-12997
4. (3R,11Z,14Z,17Z)-3-hydroxyicosatrienoyl-CoA + NADP+ = (11Z,14Z,17Z)-3-oxoicosatrienoyl-CoA + NADPH + H+
   enzyme: very-long-chain 3-oxoacyl-CoA reductase (EC 1.1.1.330) [Homo sapiens HSD17B12; Mus musculus Hsd17b12; Saccharomyces cerevisiae S288C IFA38; Arabidopsis thaliana KCR1]
   note: natural substrates
   ids: MetaCyc RXN-12994
5. (3R,11Z,14Z,17Z)-3-hydroxyicosatrienoyl-CoA + NAD+ = (11Z,14Z,17Z)-3-oxoicosatrienoyl-CoA + NADH + H+
   enzyme: very-long-chain 3-oxoacyl-CoA reductase (EC 1.1.1.330) [Homo sapiens HSD17B12; Mus musculus Hsd17b12; Saccharomyces cerevisiae S288C IFA38; Arabidopsis thaliana KCR1]
   note: natural substrates
   ids: MetaCyc RXN-12994_WOP
6. (3R,11Z,14Z,17Z)-3-hydroxyicosatrienoyl-CoA = (2E,11Z,14Z,17Z)-icosatetraenoyl-CoA + H2O
   enzyme: very-long-chain (3R)-3-hydroxyacyl-CoA dehydratase (EC 4.2.1.134) [Homo sapiens HACD1, HACD2, HACD3, HACD4; Mus musculus Hacd1, Hacd2, Hacd3, Hacd4; Saccharomyces cerevisiae S288C PHS1; Arabidopsis thaliana PAS2]
   note: natural substrates
   ids: MetaCyc RXN-13001
Gene names in square brackets are Swiss-Prot proteins with that EC number.